Type: protein
Organism: Homo sapiens

Curated causal relations that act on it:
1. Corticotropin (Pro-opiomelanocortin) up-regulates the activity of [this protein] by binding.
  Evidence (PMID 20371771; Homo sapiens, brain): The melanocortin (MC) receptor family consists of five Gs-coupled receptors that control various physiological functions in response to four distinct agonists, adrenocorticotropic hormone (ACTH, also known as corticotrophin) and alpha, beta, and gamma melanocyte-stimulating hormone (MSH), which are derived from the proopiomelanocortin precursor protein, and two inverse agonists, agouti and agouti-related proteins
2. Melanotan II (chemical) up-regulates the activity of [this protein] by binding.
  Evidence (PMID 17702843; hypothalamus): Centrally administered melanotan II (MTII), a synthetic melanocortin 3/4-receptor agonist, decreases adiposity beyond that accountable by food intake decreases.
3. POMC (Pro-opiomelanocortin) up-regulates the activity of [this protein] by binding.
  Evidence (PMID 17702843; hypothalamus): Centrally administered melanotan II (MTII), a synthetic melanocortin 3/4-receptor agonist, decreases adiposity beyond that accountable by food intake decreases.
  Evidence (PMID 20371771; Homo sapiens, brain): The melanocortin (MC) receptor family consists of five Gs-coupled receptors that control various physiological functions in response to four distinct agonists, adrenocorticotropic hormone (ACTH, also known as corticotrophin) and alpha, beta, and gamma melanocyte-stimulating hormone (MSH), which are derived from the proopiomelanocortin precursor protein, and two inverse agonists, agouti and agouti-related proteins
4. MSH release-inhibiting hormone (small molecule) up-regulates the activity of [this protein] by chemical activation.
  Evidence (PMID 31160049; Homo sapiens, HEK-293A cell; Ligand-GPCR dataset): Here we systematically quantified ligand-induced interactions between 148 GPCRs and all 11 unique G alpha subunit C-termini. For each receptor, we probed chimeric G alpha subunit activation via a transforming growth factor-alpha (TGF alpha) shedding response in HEK293 cells lacking endogenous Gq/11- and G12/13- signaling.   We defined positive coupling if any member of the subfamily scored LogRAi ≥ -1 and negative coupling if all of the members scored LogRAi < -1 (Figure 3A-B). ROC analysis gives AUC = 0.78 (Figure S4A) when considering high-confidence known coupling data and suggested a threshold of LogRAi ≥ -1.0 for defining true couplings.   The score associated to this interaction has a LogRAi ≥ -1.0.
5. AGRP (Agouti-related protein) down-regulates the activity of [this protein] by binding.
  Evidence (PMID 20371771; Homo sapiens, brain): The melanocortin (MC) receptor family consists of five Gs-coupled receptors that control various physiological functions in response to four distinct agonists, adrenocorticotropic hormone (ACTH, also known as corticotrophin) and alpha, beta, and gamma melanocyte-stimulating hormone (MSH), which are derived from the proopiomelanocortin precursor protein, and two inverse agonists, agouti and agouti-related proteins
  Evidence (PMID 10318826; Homo sapiens): AGRP is a potent antagonist of the melanocortin-3 receptor and the MC4R and has also been shown to have a lesser degree of inhibitory action at the melanocortin-5 receptor.
6. AGRP (Agouti-related protein) down-regulates [this protein] by binding.
  Evidence (PMID 9311920; Homo sapiens, skin): Recombinant agouti-related protein was a potent, selective antagonist of [this protein] and mc4r, melanocortin receptor subtypes implicated in weight regulation.
7. ASIP (Agouti-signaling protein) down-regulates the activity of [this protein] by binding.
  Evidence (PMID 20371771; Homo sapiens, brain): The melanocortin (MC) receptor family consists of five Gs-coupled receptors that control various physiological functions in response to four distinct agonists, adrenocorticotropic hormone (ACTH, also known as corticotrophin) and alpha, beta, and gamma melanocyte-stimulating hormone (MSH), which are derived from the proopiomelanocortin precursor protein, and two inverse agonists, agouti and agouti-related proteins
8. MRAP (Melanocortin-2 receptor accessory protein) down-regulates the activity of [this protein] by binding.
  Evidence (PMID 19329486; Cricetulus griseus, CHO cell): We report that MRAP and MRAP2 can interact with all 5 MCRs. This interaction results in MC2R surface expression and signaling. In contrast, MRAP and MRAP2 can reduce MC1R, [this protein], MC4R, and MC5R responsiveness to [Nle4,D-Phe7]alpha-melanocyte-stimulating hormone (NDP-MSH). MRAP and MRAP2 can reduce the surface expression of MC4R and also the signaling of this receptor. we observed a significant decrease in the cell-surface expression of MC4R and MC5R in the presence of MRAP and MRAP2. It is interesting that MRAP and MRAP2 have opposite effects in the modulation of different MCR family members.
9. MRAP2 (Melanocortin-2 receptor accessory protein 2) down-regulates the activity of [this protein] by binding.
  Evidence (PMID 19329486; Cricetulus griseus, CHO cell): We report that MRAP and MRAP2 can interact with all 5 MCRs. This interaction results in MC2R surface expression and signaling. In contrast, MRAP and MRAP2 can reduce MC1R, [this protein], MC4R, and MC5R responsiveness to [Nle4,D-Phe7]alpha-melanocyte-stimulating hormone (NDP-MSH). MRAP and MRAP2 can reduce the surface expression of MC4R and also the signaling of this receptor. we observed a significant decrease in the cell-surface expression of MC4R and MC5R in the presence of MRAP and MRAP2. It is interesting that MRAP and MRAP2 have opposite effects in the modulation of different MCR family members.

Regulated entity: MC3R
Identifier: P41968
Protein name: Melanocortin receptor 3